MNXR139044: R01390

Reaction: CO2 (MNXM13) + 3-hydroxypyruvate (MNXM392) = H(+) (MNXM1) + dihydroxyfumarate (MNXM739650)
Mass and charge balanced.

The same reaction in each source database:
- KEGG R01390: Hydroxypyruvate + CO2 <=> Dihydroxyfumarate
- ModelSEED rxn01012 (R01390): CO2 + Hydroxypyruvate = H+ + Dihydroxyfumarate
